salicylate biosynthesis III

Organisms with evidence: Arabidopsis thaliana col, Catharanthus roseus, Cucumis sativus, Nicotiana tabacum
Source: MetaCyc

Reaction steps:
1. benzoyl-CoA + oxygen + a reduced [NADPH-hemoprotein reductase] => salicyl-CoA + H2O + an oxidized [NADPH-hemoprotein reductase] (EC 1.14.14.-; RXN-2008)
   enzyme: benzoic acid 2-hydroxylase, gene not recorded
2. salicyl-CoA + H2O => H+ + salicylate + coenzyme A (EC 3.1.2.-; RXN-2009)
   no enzyme is linked to this step in the database

Identifier: PWY-981
Synonyms: salicylic acid biosynthesis III
Pathway class: Salicylate Biosynthesis
Linked pathways: salicylate -> volatile benzenoid biosynthesis I (ester formation); benzoyl-CoA -> volatile benzenoid biosynthesis I (ester formation)
Expected taxonomic range: Viridiplantae
References: PMID 11154339, 11219576, 7479795, 12167322, 9765542, 11734859, 12231938

Summary:
Salicylate is common throughout the plant kingdom and is also found in bacteria. It is an important regulator of induced plant resistance to pathogens.

Salicylic acid can be synthesized from cinnamate. Previous isotope feeding experiments in tobacco and other higher plants, including rice, demonstrated that the direct precursor of salicylic acid is free benzoic acid [PMID 12231938, 9765542]. Benzoic acid is synthesized by cinnamate chain shortening reactions via the so-called β-oxidation, analogous to fatty acid β-oxidation [PMID 11219576]. Benzoic acid is then converted to salicylic acid by benzoic acid 2-hydroxylase [PMID 7479795]. Recent studies in tobacco indicated that conjugated benzoic acid, CoA thioesters or glucose esters, are more likely to be the precursors of salicylic acid [PMID 11154339]. More recent genetic studies in Arabidopsis have shown that salicylic acid can also be synthesized from chorismate and that the bulk of salicylic acid is produced from chorismate (see salicylate biosynthesis I) [PMID 11734859, 12167322].
